Organism: Homo sapiens

Regulation collected from pathway and interaction resources:
1. Signalling regulators without a cited paper, each activates [this gene product]: C2, C4B+2, NOD2 [KEGG]
2. Binding partners, no direction known: APOBEC1 [BioGRID, HPRD; PMID 10669759, 11134005, 12881431]; CELF2 [HPRD, SPIKE; PMID 11577082, 16713569]; FOXO1 [KEGG]; SYNCRIP [HINT, HPRD, Lit-BM-17; PMID 11134005, 11352648]; TRAF1 [HuRI, IntAct; PMID 25416956, 32296183]

Intercellular roles and location: intracellular

Target: A1CF
Identifier: Q9NQ94
Protein name: APOBEC1 complementation factor